Data on one enzyme class from the literature (BRENDA) (part 6 of 6)
Reaction: a C21-steroid + [reduced NADPH-hemoprotein reductase] + O2 = a 17alpha-hydroxy-C21-steroid + [oxidized NADPH-hemoprotein reductase] + H2O

Ackermann, D.; Pruijm, M.; Ponte, B.; Guessous, I.; Ehret, G.; Escher, G.; Dick, B.; Al-Alwan, H.; Vuistiner, P.; Paccaud, F.; Burnier, M.; Pechere-Bertschi, A.; Martin, P.Y.; Vogt, B.; Mohaupt, M.; Bochud, M. CYP17A1 enzyme activity is linked to ambulatory blood pressure in a family-based population study (2016), Am. J. Hypertens., 29, 484-493 .
Organisms: Homo sapiens
Application: medicine (low apparent CYP17A1 activity, i.e. the combined 17alpha-hydroxylase/17,20-lyase activity, is associated with elevated daytime ambulatory blood pressure when salt intake is high. CYP17A1 activity is heritable and diminished in the elderly)

Yoshimoto, F.K.; Peng, H.M.; Zhang, H.; Anderson, S.M.; Auchus, R.J. Epoxidation activities of human cytochromes P450c17 and P450c21 (2014), Biochemistry, 53, 7531-7540 .
Organisms: Homo sapiens
Substrates and products: 16,17-dehydropregnenolone + [reduced NADPH-hemoprotein reductase] + O2 -> ? + [oxidized NADPH-hemoprotein reductase] + H2O; 16,17-dehydroprogesterone + [reduced NADPH-hemoprotein reductase] + O2 -> ? + [oxidized NADPH-hemoprotein reductase] + H2O; CYP17A1 wild-type and mutation A105L do not hydroxylate pregnenolone in 21- or 16alpha-position
Variants: A105L (mutant has reduced progesterone 16alpha-hydroxylase activity. Catalyzes the 16alpha,17-epoxidation and the ordinarily minor 21-hydroxylation of 16,17-dehydroprogesterone in a 1:5 ratio of epoxide:21-hydroxylated products)

Gonzalez, E.; Guengerich, F.P. Kinetic processivity of the two-step oxidations of progesterone and pregnenolone to androgens by human cytochrome P450 17A1 (2017), J. Biol. Chem., 292, 13168-13185 .
Organisms: Homo sapiens
Substrates and products: P450 17A1 is an inherently distributive enzyme but some processivity is present, i.e. some of the 17alpha-hydroxypregnenolone formed from pregnenolone does not dissociate from P450 17A1 before conversion to dehydroepiandrosterone; pregnenolone + [reduced NADPH-hemoprotein reductase] + O2 -> 17alpha-hydroxypregnenolone + [oxidized NADPH-hemoprotein reductase] + H2O; progesterone + [reduced NADPH-hemoprotein reductase] + O2 -> 17alpha-hydroxyprogesterone + [oxidized NADPH-hemoprotein reductase] + H2O; progesterone + [reduced NADPH-hemoprotein reductase] + O2 -> 16alpha-hydroxyprogesterone + [oxidized NADPH-hemoprotein reductase] + H2O
Inhibitors (-): (S)-orteronel (three times more inhibitory toward the conversion of 17alpha-hydroxypregnenolone to dehydroepiandrosterone than toward the 17alpha-hydroxylation of pregnenolone. The (S)-enantiomer of orteronel is more inhibitory than the (R) enantiomer)
KM: 0.0005 mM for pregnenolone (pH 7.4, 37°C); 0.0011 mM for progesterone (16alpha-hydroxylation, pH 7.4, 37°C); 0.0011 mM for pregnenolone (pH 7.4, 37°C, presence of cytochrome b5); 0.0043 mM for progesterone (17alpha-hydroxylation, pH 7.4, 37°C, presence of cytochrome b5); 0.0053 mM for progesterone (16alpha-hydroxylation, pH 7.4, 37°C, presence of cytochrome b5); 0.0097 mM for progesterone (17alpha-hydroxylation, pH 7.4, 37°C)
kcat: 0.0037 s-1 for pregnenolone (pH 7.4, 37°C); 0.0064 s-1 for progesterone (16alpha-hydroxylation, pH 7.4, 37°C); 0.025 s-1 for progesterone (16alpha-hydroxylation, pH 7.4, 37°C, presence of cytochrome b5); 0.086 s-1 for progesterone (17alpha-hydroxylation, pH 7.4, 37°C); 0.11 s-1 for pregnenolone (pH 7.4, 37°C, presence of cytochrome b5); 0.17 s-1 for progesterone (17alpha-hydroxylation, pH 7.4, 37°C, presence of cytochrome b5)
kcat/KM: 4.7 mM-1 s-1 for progesterone (16alpha-hydroxylation, pH 7.4, 37°C, presence of cytochrome b5); 5.8 mM-1 s-1 for progesterone (16alpha-hydroxylation, pH 7.4, 37°C); 7.4 mM-1 s-1 for pregnenolone (17alpha-hydroxylation, pH 7.4, 37°C); 8.9 mM-1 s-1 for progesterone (17alpha-hydroxylation, pH 7.4, 37°C); 40 mM-1 s-1 for progesterone (17alpha-hydroxylation, pH 7.4, 37°C, presence of cytochrome b5); 100 mM-1 s-1 for pregnenolone (17alpha-hydroxylation, pH 7.4, 37°C, presence of cytochrome b5)

Capper, C.P.; Liu, J.; McIntosh, L.R.; Larios, J.M.; Johnson, M.D.; Hollenberg, P.F.; Osawa, Y.; Auchus, R.J.; Rae, J.M. Functional characterization of the G162R and D216H genetic variants of human CYP17A1 (2017), J. Steroid Biochem. Mol. Biol., 178, 159-166 .
Organisms: Homo sapiens
Variants: D216H (natural genetic variant. Cells transiently expressing D216H demonstrate a selective impairment of 16alpha-hydroxyprogesterone synthesis by 2.1fold compared to wild-type CYP17A1, no effect on 17alpha-hydroxyprogesterone synthesis is observed); G162R (natural genetic variant. Mutation leads to decreased CYP17A1 protein stability with a near 70% reduction in protein levels compared to wild-type. Mutant is preferentially ubiquitinated and degraded prematurely, with an enzyme half-life of about 2.5 h, proteasome inhibitor treatment recovers G162R protein expression)
Cloning: expression in HEK-293T cell

Simonov, A.N.; Holien, J.K.; Yeung, J.C.; Nguyen, A.D.; Corbin, C.J.; Zheng, J.; Kuznetsov, V.L.; Auchus, R.J.; Conley, A.J.; Bond, A.M.; Parker, M.W.; Rodgers, R.J.; Martin, L.L. Mechanistic scrutiny identifies a kinetic role for cytochrome b5 regulation of human cytochrome P450c17 (CYP17A1, P450 17A1) (2015), PLoS ONE, 10, e0141252 .
Organisms: Homo sapiens
Function: physiological function (close interactions within living cells between cytochrome P450c17 and cytochrome b5. Residues E48 and E49 residues in cytochrome b5 are essential for activity. The wild type cytochrome b5, but not a mutated, E48G/E49G cyt b5, alters the kinetics of electron transfer between the electrode and the P450c17 during quartz crystal microbalance studies)

Kostin, V.A.; Zolottsev, V.A.; Kuzikov, A.V.; Masamrekh, R.A.; Shumyantseva, V.V.; Veselovsky, A.V.; Stulov, S.V.; Novikov, R.A.; Timofeev, V.P.; Misharin, A.Y. Oxazolinyl derivatives of [17(20)E]-21-norpregnene differing in the structure of A and B rings. Facile synthesis and inhibition of CYP17A1 catalytic activity (2016), Steroids, 115, 114-122 .
Organisms: Homo sapiens
Substrates and products: pregnenolone + AH2 + O2 -> 17alpha-hydroxypregnenolone + A + H2O
Inhibitors (-): 2'-[[(E)-3-oxoandrost-4-en-17-ylidene]methyl]-4',5'-dihydro-1',3'-oxazole (1 microM, 54% inhibition); 2'-[[(E)-3beta-hydroxyandrost-5-en-17-ylidene]methyl]-4',5'-dihydro-1',3'-oxazole (1 microM, 78% inhibition); 2'-[[(E)-6-oxo-3alpha,5alpha-cycloandrostan-17-ylidene]methyl]-4',5'-dihydro-1',3'-oxazole (compound strongly depresses electrocatalytic activity of CYP17A1 toward pregnenolone at concentrations of 0.1 microM and 1 microM, but data do not obey the Michaelis-Menten catalytic model)
Crystal structure: molecular docking of inhibitors to the active site
Application: analysis (assay based on direct electrochemistry of CYP17A1 entrapped in didodecyldimethyl ammonium bromide-modified electrode under aerobic conditions in the supporting electrolyte solution)

Enzyme: EC 1.14.14.19: steroid 17alpha-monooxygenase.
Ackermann 2016, Protein: CYP17A1 (P05093)
Ackermann 2016, Names used: CYP17A1
Yoshimoto 2014, Protein: CYP17A1 (P05093)
Yoshimoto 2014, Names used: P450c17
Gonzalez 2017, Protein: CYP17A1 (P05093)
Gonzalez 2017, Names used: P450 17A1
Capper 2017, Protein: CYP17A1 (P05093)
Simonov 2015, Protein: CYP17A1 (P05093)
Simonov 2015, Names used: P450c17
Kostin 2016, Protein: CYP17A1 (P05093)